Caption: Proposed biosynthesis of a15:0-i15:0 PE in A. muciniphila BAA-835.
Paper: Akkermansia muciniphila phospholipid induces homeostatic immune responses. Munhyung Bae, et al. Nature. 2022 Jul 27 ;608(7921):168-173. PMC9328018, F3
Pathway figure: Biosynthetic pathway of a15:0-i15:0 PE in A. muciniphila
